# ATP:beta-D-GlcNAc-(1->4)-Mur2Ac(oyl-L-Ala-gamma-D-Glu-L-Lys-D-Ala-D-Ala)-diphospho-ditrans,octacis-undecaprenol phosphotransferase
KEGG reaction R12330

[Equation]
ATP + Undecaprenyl-diphospho-N-acetylmuramoyl-(N-acetylglucosamine)-L-alanyl-gamma-D-glutamyl-L-lysyl-D-alanyl-D-alanine <=> ADP + beta-D-GlcNAc-(1->4)-Mur2Ac(oyl-L-Ala-gamma-D-O-P-Glu-L-Lys-D-Ala-D-Ala)-diphospho-ditrans,octacis-undecaprenol

[Compounds]
* ATP (C00002, C10H16N5O13P3)
* ADP (C00008, C10H15N5O10P2)
* Undecaprenyl-diphospho-N-acetylmuramoyl-(N-acetylglucosamine)-L-alanyl-gamma-D-glutamyl-L-lysyl-D-alanyl-D-alanine (C05893, C94H156N8O26P2)
* beta-D-GlcNAc-(1->4)-Mur2Ac(oyl-L-Ala-gamma-D-O-P-Glu-L-Lys-D-Ala-D-Ala)-diphospho-ditrans,octacis-undecaprenol (C22083, C94H157N8O29P3)

[Substrate-product pairs]
* Undecaprenyl-diphospho-N-acetylmuramoyl-(N-acetylglucosamine)-L-alanyl-gamma-D-glutamyl-L-lysyl-D-alanyl-D-alanine / beta-D-GlcNAc-(1->4)-Mur2Ac(oyl-L-Ala-gamma-D-O-P-Glu-L-Lys-D-Ala-D-Ala)-diphospho-ditrans,octacis-undecaprenol (RC00043)

[Enzymes]
* lipid II isoglutaminyl synthase (glutamine-hydrolysing) (EC 6.3.5.13)

[Comment]
* a part of multi-step reaction (see R05030, R00256+R12330+R12331)
